Octadecynoyl-CoA (cpd15272) in ModelSEED biochemistry

formula C39H63N7O17P3S, charge -3, mass 1026.0

Synonyms: Octadecynoyl-CoA (n-C18:2CoA)

BiGG ocdycacoa

Formed in:
- ATP + CoA + H+ + octadecynoate <=> PPi + AMP + Octadecynoyl-CoA (rxn09447, EC 6.2.1.3)
- NADPH + O2 + H+ + Octadecenoyl-CoA <=> 2 H2O + NADP + Octadecynoyl-CoA (rxn09457)
- H2O [inside] + ATP [inside] + Octadecynoyl-CoA [outside] => ADP [inside] + Phosphate [inside] + H+ [inside] + Octadecynoyl-CoA [inside] (rxn09843)
- ATP + CoA + H+ + octadecadienoate (n-C18:2) <=> PPi + AMP + Octadecynoyl-CoA (rxn13271)
Consumed in:
- 8 H2O + 8 NAD + 6 O2 + 8 CoA + Octadecynoyl-CoA <=> 8 NADH + 9 Acetyl-CoA + 6 H2O2 + 9 H+ (rxn09464)
- 8 H2O + 8 NAD + NADPH + 7 O2 + 8 CoA + Octadecynoyl-CoA <=> 8 NADH + NADP + 9 Acetyl-CoA + 7 H2O2 + 8 H+ (rxn09465)
- 8 H2O + 8 NAD + 2 NADPH + 8 O2 + 8 CoA + Octadecynoyl-CoA <=> 8 NADH + 2 NADP + 9 Acetyl-CoA + 8 H2O2 + 7 H+ (rxn09466)
- 0.27 Palmitoyl-CoA + 0.05 strcoa + 0.06 Lauroyl-CoA + 0.1 Myristoyl-CoA + 0.02 Decanoyl-CoA + 0.01 1,2-Diacylglycerol, yeast-specific + 0.17 Hexadecenoyl-CoA + 0.09 Octadecynoyl-CoA + 0.24 Octadecenoyl-CoA <=> CoA + 0.01 Triglyceride (rxn09491)
- Glycerone-phosphate + 0.27 Palmitoyl-CoA + 0.05 strcoa + 0.06 Lauroyl-CoA + 0.1 Myristoyl-CoA + 0.02 Decanoyl-CoA + 0.17 Hexadecenoyl-CoA + 0.09 Octadecynoyl-CoA + 0.24 Octadecenoyl-CoA <=> CoA + 0.01 1-Acyl-glycerone 3-phosphate, yeast-specific (rxn09547)
- Glycerol-3-phosphate + 0.27 Palmitoyl-CoA + 0.05 strcoa + 0.06 Lauroyl-CoA + 0.1 Myristoyl-CoA + 0.02 Decanoyl-CoA + 0.17 Hexadecenoyl-CoA + 0.09 Octadecynoyl-CoA + 0.24 Octadecenoyl-CoA <=> CoA + 0.01 1-Acyl-sn-glycerol 3-phosphate (rxn09548)
- 0.27 Palmitoyl-CoA + 0.05 strcoa + 0.01 1-Acyl-sn-glycerol 3-phosphate + 0.06 Lauroyl-CoA + 0.1 Myristoyl-CoA + 0.02 Decanoyl-CoA + 0.17 Hexadecenoyl-CoA + 0.09 Octadecynoyl-CoA + 0.24 Octadecenoyl-CoA <=> CoA + 0.01 Phosphatidate, yeast-specific (rxn09555)
- 0.27 Palmitoyl-CoA + 0.05 strcoa + 0.06 Lauroyl-CoA + 0.1 Myristoyl-CoA + 0.02 Decanoyl-CoA + 0.17 Hexadecenoyl-CoA + 0.09 Octadecynoyl-CoA + 0.24 Octadecenoyl-CoA + 0.01 1-Acyl-sn-glycerol-3-phosphocholine, yeast-specific <=> CoA + 0.01 Lecithin (rxn13342)